Category: Intestinal Obstruction
Organism: Homo sapiens
Source: DisGeNet, disease

Members (3):
- SLC26A9, SLC6A14, SLC9A3